Model of the C. acnes-induced intracellular signaling pathways.
Cutibacterium acnes Infection Induces Type I Interferon Synthesis Through the cGAS-STING Pathway. Katrin Fischer, et al. Front Immunol. 2020;11:571334. PMC7593769, F7

Model of the C. acnes-induced intracellular signaling pathways. C. acnes recognition in human macrophages is carried out by membrane bound toll-like receptors with its adapter MyD88. This further leads to the activation of the NF-κB pathway and the subsequent expression of inflammatory cytokines. The TLR adapter TRIF shows importance during C. acnes-induced IFN-signaling. TRIF can be activated by specific TLR activation on the cell membrane or in the endosome and has also been shown to positively regulate the cGAS/STING pathway. Whether C. acnes is recognized by membrane-bound or endosomal TLR-TRIF or simply boosts the cGAS/STING pathway in a TRIF-dependent manner is not known.

Text mining of the figure suggests these Homo sapiens genes: MYD88, CGAS, TBK1, IRF3
